ATAC-(p/CAF) (Ada Two-A containing -PCAF)
Signalling relations curated in SPIKE. Organism: Homo sapiens.
THE JOURNAL OF BIOLOGICAL CHEMISTRY VOL. 283, NO. 49, pp. 33808?33815, December 5, 2008

human ATAC complexes incorporatein addition to GCN5 or PCAF (GCN5/PCAF), other epigenetic coregulators (ADA2-A, ADA3, STAF36, and WDR5), cofactorsof chromatin assembly/remodeling and DNA replicationmachineries

Complex with members: KAT2B, POLE3, MAP3K7, ZZZ3, MBIP, YEATS2, POLE4, HCFC1, TADA2A, WDR5, SGF29, DR1, TADA3, KAT14